Nyx (MGI:MGI:2448607)
GO-CAM causal activity model. Organism: Mus musculus.

Annotated activities:
- Nyx acts causally upstream of or within visual perception [PMID 15359216]